rock2a (ZFIN:ZDB-GENE-030115-3)
GO-CAM causal activity model. Organism: Danio rerio.

Annotated activities:
- rock2a acts causally upstream of or within mesodermal cell differentiation [genetic interaction: PMID 19509062]
- rock2a acts causally upstream of or within Wnt signaling pathway, planar cell polarity pathway (part of mediolateral intercalation) [mutant phenotype: PMID 12062050]
- rock2a acts causally upstream of or within protein catabolic process in the vacuole [physical interaction: PMID 19509062]
- rock2a acts causally upstream of or within Wnt signaling pathway [mutant phenotype: PMID 12062050]
- rock2a acts causally upstream of or within protein catabolic process [physical interaction: PMID 19509062]
- rock2a acts causally upstream of or within cell migration involved in gastrulation [mutant phenotype: PMID 12062050]
- rock2a acts causally upstream of or within regulation of actin cytoskeleton organization [mutant phenotype: PMID 23201782]
- rock2a acts causally upstream of or within mediolateral intercalation [mutant phenotype: PMID 12062050]
- rock2a has protein binding [physical interaction: PMID 19509062]
Other statements:
- rock2a (located in plasma membrane) [direct assay: PMID 12062050]